Pathway: L-threonine biosynthesis
Organism: Alkaliphilus metalliredigens (strain QYMF)

Class: Amino-acid biosynthesis

Sub-pathway: L-threonine from L-aspartate
Step 4 of 5: Homoserine kinase, gene thrB (Amet_0568), UniProt A6TKS7, EC 2.7.1.39
  L-homoserine + ATP = O-phospho-L-homoserine + ADP + H(+) [RHEA:13985]
  Location: Cytoplasm
  Function: Catalyzes the ATP-dependent phosphorylation of L-homoserine to L-homoserine phosphate.
  Evidence for the pathway: by sequence model
